Organism: Geobacter sp. M21
Source: RegPrecise 3
Regulator type: Transcription factor
Size: 1 genes in 1 operons
Method: comparative genomics reconstruction; positions are relative to the first gene's start codon

Regulated operons:
- GM21_0849. Site: TACAGTCT-(17)-TACAGCTA-(11)-CAATGCCA at -187 (score 11.8). Genes: GM21_0849: Glycosyl transferase, group 2 family protein.

Regulon: Gbem_0803 regulon
Regulator family: GntR/MocR
Regulator locus tag: GM21_0850
Regulog: Gbem_0803 - Desulfuromonadales
